Organism: Homo sapiens

Regulation collected from pathway and interaction resources:
Signalling regulators without a cited paper, each activates [this gene product]: CASP3, CASP7, EGF, EGFR, FOSL2, JUND, PRKCA [Wang]
AR (Androgen receptor) regulates transcription of [this gene product] [HTRIdb, JASPAR, ReMap, DoRothEA confidence C; PMID 20610535]
EP300 (Histone acetyltransferase p300) represses transcription of [this gene product] [ENCODE-distal, TRRUST; PMID 10713141]
FOSL2 (Fos-related antigen 2) induces transcription of [this gene product] [NTNU.Curated, ReMap, DoRothEA confidence D; PMID 9651314]
FOXP3 (Forkhead box protein P3) regulates transcription of [this gene product] [HTRIdb; PMID 20554955]
KLF4 (Krueppel-like factor 4) induces transcription of [this gene product] [ExTRI, GEREDB, NTNU.Curated, ReMap, TRRUST, DoRothEA confidence A; PMID 11551969]
SMAD4 (SMAD family member 4) induces transcription of [this gene product] [ExTRI, NTNU.Curated, ReMap, DoRothEA confidence D; PMID 18664273]
USF1 (Upstream stimulatory factor 1) induces transcription of [this gene product] [ENCODE-distal, ExTRI, NTNU.Curated; PMID 11937633]
Binding partners, no direction known: APC [SPIKE; PMID 20936779]; LAMB3 [HPRD, NetPath, Wang; PMID 7775432, 12867433, 8143784]; LAMC2 [NetPath, Wang; PMID 12867433, 8143784]; SLC35E1 [HPRD, SPIKE; PMID 16169070]

Intercellular roles and location: adhesion, ecm, extracellular, intracellular, ligand, matrix adhesion, secreted
NetPath pathways: Alpha6 Beta4 Integrin

Target: LAMA3
Identifier: Q16787
Protein name: Laminin subunit alpha-3